Capuani2015 - Human Core Catabolic Network (BioModels MODEL1506170000): Glycolysis/Gluconeogenesis
Organism: Homo sapiens
15 reactions and 61 genes.

- D-Glycerate 2-phosphate <-> H2O + Phosphoenolpyruvate in the model. enolase (EC 4.2.1.11), encoded by (2023.1) or (2027.1) or (26237.1) or (2027.2) or (2026.1).
- ADP + H+ + Phosphoenolpyruvate -> ATP + Pyruvate in the model. pyruvate kinase (EC 2.7.1.40), encoded by (113452.1) or (5313.2) or (5315.1) or (5313.1) or (5315.2) or (5315.3).
- L-Lactate + NAD+ <-> H+ + NADH + Pyruvate in the model. L-lactate dehydrogenase (EC 1.1.1.27), encoded by (160287.1) or (3948.1) or (55293.1) or (3945.1) or (3945.1 and 3939.1) or (3939.1) or (3948.2) or (92483.1).
- CoA + NAD+ + Pyruvate -> Acetyl-CoA + CO2 + NADH in the model. pyruvate dehydrogenase (EC 1.2.4.1), encoded by (1738.1 and 8050.1) and (5161.1 and 5162.1) and (1737.1) or (1738.1 and 8050.1) and (5160.1 and 5162.1) and (1737.1).
- D-Glycerate 2-phosphate <-> 3-Phospho-D-glycerate in the model. phosphoglycerate mutase (EC 5.4.2.1), encoded by (669.1) or (5223.1) or (5224.2) or (5224.1) or (669.2).
- ATP + D-Glucose -> ADP + D-Glucose 6-phosphate + H+ in the model. hexokinase (D-glucose:ATP) (EC 2.7.1.1), encoded by (3098.3) or (80201.1) or (2645.3) or (3098.4) or (3099.1) or (2645.2) or (3098.5) or (2645.1) or (3098.1) or (3101.1) or (3098.2).
- D-Glucose 6-phosphate <-> D-Fructose 6-phosphate in the model. glucose-6-phosphate isomerase (EC 5.3.1.9), encoded by 2821.1.
- ATP + D-Fructose 6-phosphate -> ADP + D-Fructose 1,6-bisphosphate + H+ in the model. phosphofructokinase (EC 2.7.1.11), encoded by (5214.1) or (5211.2) or (5214.1 and 5211.1) or (5214.1 and 5213.1) or (5213.1) or (5214.1 and 5211.2) or (5211.1) or (5211.1 and 5213.1) or (5213.1 and 5211.2).
- D-Fructose 1,6-bisphosphate <-> Dihydroxyacetone phosphate + Glyceraldehyde 3-phosphate in the model. fructose-bisphosphate aldolase (EC 4.1.2.13), encoded by (226.2) or (226.1) or (226.3) or (230.1) or (229.1).
- Dihydroxyacetone phosphate <-> Glyceraldehyde 3-phosphate in the model. triose-phosphate isomerase (EC 5.3.1.1), encoded by (7167.1) or (286016.1).
- Glyceraldehyde 3-phosphate + NAD+ + Phosphate <-> 3-Phospho-D-glyceroyl phosphate + H+ + NADH in the model. glyceraldehyde-3-phosphate dehydrogenase (EC 1.2.1.12), encoded by (2597.1) or (26330.1).
- 3-Phospho-D-glyceroyl phosphate + H2O -> 3-Phospho-D-glycerate + H+ + Phosphate in the model. acylphosphatase (EC 3.6.1.7), encoded by (112611.1) or (98.1) or (97.2) or (97.1).
- 3-Phospho-D-glyceroyl phosphate <-> 2,3-Disphospho-D-glycerate + H+ in the model. Diphosphoglyceromutase (EC 5.4.2.4), encoded by (669.1) or (5223.1) or (5224.2) or (5224.1) or (669.2).
- 2,3-Disphospho-D-glycerate + H2O -> 3-Phospho-D-glycerate + Phosphate in the model. Diphosphoglycerate phosphatase (EC 3.1.3.13), encoded by (669.2) or (5223.1) or (5224.2) or (5224.1) or (669.1).
- 3-Phospho-D-glyceroyl phosphate + ADP -> 3-Phospho-D-glycerate + ATP in the model. phosphoglycerate kinase (EC 2.7.2.3), encoded by (5230.1) or (348477.1) or (5232.1).